Pathway figure: Transcriptome effects induced by CsMADS6 overexpression in transgenic tomato sepals
Paper: The Citrus Transcription Factor CsMADS6 Modulates Carotenoid Metabolism by Directly Regulating Carotenogenic Genes. Suwen Lu, et al. Plant Physiol. 2018 Apr;176(4):2657-2676. PMC5884614, Figure 10

Caption: Transcriptome effects induced by CsMADS6 overexpression in transgenic tomato sepals. A, Heat map of selected carotenoid-associated DEGs from the M6SvsWTS comparison. The column represents the comparison of M6S (CsMADS6-overexpressing sepals) with WTS (wild-type sepals), and each row represents an individual gene. The intensity of log2 (fold change) is visualized using colors: red, up-regulated; blue, down-regulated. Gene identifiers and names are indicated at the left of each row. B, Schematic of the global transcriptional regulation by CsMADS6. Solid or dashed arrows indicate direct or indirect reaction flows in the pathway, respectively. The carotenoid-associated DEGs encoding enzymes that catalyze the reaction are shown at the sides of the arrows. Red and blue text denote expression levels with significant increases and decreases (P < 0.05), respectively. Yellow boxes highlight the critical intermediates in the metabolic pathways. The thick red and blue arrows indicate up- and down-regulation of the metabolic flux, respectively. Other processes, including primary pathways, secondary pathways, and phytohormone and TF levels (highlighted with yellow ovals), and their relation to accumulation of large amounts of a specific carotenoid (lycopene) in the transgenic sepals, are indicated. ABA, Abscisic acid; SLs, strigolactones.
